IMP biosynthesis via de novo pathway in Streptococcus pneumoniae (strain ATCC 700669 / Spain 23F-1)

Class: Purine metabolism

Sub-pathway: 5-amino-1-(5-phospho-D-ribosyl)imidazole from N(2)-formyl-N(1)-(5-phospho-D-ribosyl)glycinamide
Step 2 of 2: Phosphoribosylformylglycinamidine cyclo-ligase, gene purM (SPN23F00640), UniProt B8ZJN0, EC 6.3.3.1
  2-formamido-N(1)-(5-O-phospho-beta-D-ribosyl)acetamidine + ATP = 5-amino-1-(5-phospho-beta-D-ribosyl)imidazole + ADP + phosphate + H(+) [RHEA:23032]
  Location: Cytoplasm
  Evidence for the pathway: by sequence model

Sub-pathway: 5-amino-1-(5-phospho-D-ribosyl)imidazole-4-carboxamide from 5-amino-1-(5-phospho-D-ribosyl)imidazole-4-carboxylate
Step 1 of 2: Phosphoribosylaminoimidazole-succinocarboxamide synthase, gene purC (SPN23F00610), UniProt B8ZJM7, EC 6.3.2.6
  5-amino-1-(5-phospho-D-ribosyl)imidazole-4-carboxylate + L-aspartate + ATP = (2S)-2-[5-amino-1-(5-phospho-beta-D-ribosyl)imidazole-4-carboxamido]succinate + ADP + phosphate + 2 H(+) [RHEA:22628]
  Evidence for the pathway: by sequence model

Sub-pathway: 5-formamido-1-(5-phospho-D-ribosyl)imidazole-4-carboxamide from 5-amino-1-(5-phospho-D-ribosyl)imidazole-4-carboxamide (10-formyl THF route)
Step 1 of 1: Bifunctional purine biosynthesis protein PurH, gene purH (SPN23F00670), UniProt B8ZJN3, EC 2.1.2.3, 3.5.4.10
  (6R)-10-formyltetrahydrofolate + 5-amino-1-(5-phospho-beta-D-ribosyl)imidazole-4-carboxamide = 5-formamido-1-(5-phospho-D-ribosyl)imidazole-4-carboxamide + (6S)-5,6,7,8-tetrahydrofolate [RHEA:22192]
  IMP + H2O = 5-formamido-1-(5-phospho-D-ribosyl)imidazole-4-carboxamide [RHEA:18445]
  Evidence for the pathway: by sequence model

Sub-pathway: IMP from 5-formamido-1-(5-phospho-D-ribosyl)imidazole-4-carboxamide
Step 1 of 1: Bifunctional purine biosynthesis protein PurH, gene purH (SPN23F00670), UniProt B8ZJN3, EC 2.1.2.3, 3.5.4.10
  (6R)-10-formyltetrahydrofolate + 5-amino-1-(5-phospho-beta-D-ribosyl)imidazole-4-carboxamide = 5-formamido-1-(5-phospho-D-ribosyl)imidazole-4-carboxamide + (6S)-5,6,7,8-tetrahydrofolate [RHEA:22192]
  IMP + H2O = 5-formamido-1-(5-phospho-D-ribosyl)imidazole-4-carboxamide [RHEA:18445]
  Evidence for the pathway: by sequence model
